3-((2-methyl-1,3-thiazol-4-yl)ethynyl)piperidine
organism not stated, Comparative Toxicogenomics Database, MeSH C541428

Interactions in context:
- 3-((2-methyl-1,3-thiazol-4-yl)ethynyl)piperidine binds to and results in decreased activity of GRM5 protein (PMID 20231306)
